# BTB/POZ domain-containing protein KCTD1/15
KEGG ortholog K21754
Symbol: KCTD1_15

## Diseases
* Scalp-ear-nipple syndrome (H02691)

## Functional classification
* KEGG Orthology (KO) > Brite Hierarchies > Protein families: genetic information processing > Ubiquitin system
* Ubiquitin system > Ubiquitin ligases (E3) > Multi subunit type E3 > Cul3 complex > Adoptor and target recognizing subunit (BTB)

## Genes in model organisms
* Homo sapiens (human): KCTD1, KCTD15
* Mus musculus (house mouse): Kctd1, Kctd15
* Drosophila melanogaster (fruit fly): twz
* Rattus norvegicus (rat): Kctd1, Kctd15
* Danio rerio (zebrafish): kctd15b, kctd15a, kctd1

## References
* Ding X et al. The interaction of KCTD1 with transcription factor AP-2alpha inhibits its transactivation. J Cell Biochem 106:285-95 (2009) PMID:19115315
* Zarelli VE and Dawid IB. Inhibition of neural crest formation by Kctd15 involves regulation of transcription factor AP-2. Proc Natl Acad Sci U S A 110:2870-5 (2013) PMID:23382213
